N-acetylneuraminate metabolism in Xenopus laevis (African clawed frog)

Class: Amino-sugar metabolism

Member: Cytidine monophosphate-N-acetylneuraminic acid hydroxylase, gene cmah, UniProt Q8AVF5, EC 1.14.18.2
  CMP-N-acetyl-beta-neuraminate + 2 Fe(II)-[cytochrome b5] + O2 + 2 H(+) = CMP-N-glycoloyl-beta-neuraminate + 2 Fe(III)-[cytochrome b5] + H2O [RHEA:16145]
  Cofactors: [2Fe-2S] cluster
  Location: Cytoplasm
